2',7-dihydroxy-4',5'-dimethoxyisoflavone (cpd25722) in ModelSEED biochemistry

formula C17H13O6, charge -1, mass 314.0; SMILES COc1cc(O)c(-c2coc3cc([O-])ccc3c2=O)cc1OC; InChIKey UYOJEKMKWXYOEQ-UHFFFAOYSA-M

MetaCyc CPD-9531

Formed in:
- 7-hydroxy-4'5'-dimethoxyisoflavone => 2',7-dihydroxy-4',5'-dimethoxyisoflavone (rxn25332)
- S-Adenosyl-L-methionine + Calycosin => S-Adenosyl-homocysteine + 2',7-dihydroxy-4',5'-dimethoxyisoflavone (rxn25333)
Consumed in:
- S-Adenosyl-L-methionine + 2',7-dihydroxy-4',5'-dimethoxyisoflavone <=> S-Adenosyl-homocysteine + H+ + 7-Hydroxy-2',4',5'-trimethoxyisoflavone (rxn25334)